Ortholog: Cytomegalovirus tripartite terminase subunit 2
KEGG ortholog K26104
Symbol: TRM2, UL51

Functional classification
* KEGG Orthology (KO) > Brite Hierarchies > Viral protein families > Viral proteins
* Viral proteins > dsDNA viruses > Human cytomegalovirus (Human herpesvirus 5)

References
* Dolan A et al. Genetic content of wild-type human cytomegalovirus. J Gen Virol 85:1301-12 (2004) doi:10.1099/vir.0.79888-0
* Borst EM et al. The human cytomegalovirus UL51 protein is essential for viral genome cleavage-packaging and interacts with the terminase subunits pUL56 and pUL89. J Virol 87:1720-32 (2013) doi:10.1128/JVI.01955-12
